Operon: elfA
Species: Escherichia coli K-12 MG1655
Database: RegulonDB 14.5
Location: 997868-998407, forward strand
Promoter sequences: the transcription start is the capital letter

Genes in order:
1. elfA (b0938): putative laminin-binding fimbrial subunit

Transcription units:
- elfA; activated by SlyA, Nac. Weak evidence.
